conserved hypothetical protein (PA1005)

Organism: Pseudomonas aeruginosa PAO1
General function: proteolysis
Specific function: protein binding, metalloendopeptidase activity, metallopeptidase activity

Gene Ontology:
Component: membrane
Function: protein binding; metalloendopeptidase activity; metallopeptidase activity
Process: proteolysis